ornithine (Homo sapiens): relations recorded in Recon X
These relations were computed from reaction records, so a cited paper may support only one of the underlying steps.

ornithine is produced from L-argininium(1+) [PMID 1008818, 8547310, 9144563]; L-glutamate(1-) [PMID 9514741]; L-glutamic 5-semialdehyde [PMID 9514741]; N(2)-acetyl-L-ornithine [PMID 2006156]; glycine [PMID 8547310].
ornithine is used to produce 1,4-butanediammonium [PMID 2317811]; L-argininium(1+) [PMID 8547310]; L-citrulline [PMID 6372096, 12538786]; L-glutamate(1-) [PMID 9514741]; L-glutamic 5-semialdehyde [PMID 9514741]; glycine [PMID 8547310].
ornithine reacts with 2-oxoglutarate(2-) [PMID 9514741]; carbamoyl phosphate(2-) [PMID 6372096, 12538786]; guanidinoacetic acid [PMID 8547310].